Alkaloid biosynthesis in Aspergillus cristatus (Chinese Fuzhuan brick tea-fermentation fungus) (Eurotium cristatum)

Class: Alkaloid biosynthesis

Member: Reverse prenyltransferase criA, gene criA, UniProt A0A1E3B0T7, EC 2.5.1.-
  cyclo(L-tryptophyl-L-alanyl) + dimethylallyl diphosphate => preechinulin + diphosphate [RHEA:73767]
  Evidence for the pathway: by similarity
Member: Nonribosomal peptide synthetase criC, gene criC, UniProt A0A1E3B0T2, EC 6.3.2.-
  L-tryptophan + L-alanine + 2 ATP => cyclo(L-tryptophyl-L-alanyl) + 2 ADP + 2 phosphate + 2 H(+) [RHEA:73763] PMID:35843946
  Cofactors: pantetheine 4'-phosphate
  Function: Nonribosomal peptide synthetase; part of the gene cluster that mediates the biosynthesis of echinulin family alkaloid (PubMed:35843946). The pathway begins with the biosynthesis of the cyclic dipeptide cyclo-L-Trp-L-Ala (cyclo-TA) by the NRPS criC via condensation of L-alanine and L-tryptophan (PubMed:35843946). The prenyltransferase criA then catalyzes the first prenylation step, a reverse prenylation reaction at C2, to yield preechinulin (By similarity). Preechinulin is the substrate of the cytochrome P450 monooxygenase criE that catalyzes the formation of the double bond between C10 and C11 to produce neoechulin A (By similarity). The unique prenyltransferase criF functions as a competitive enzyme with criE for preechinulin metabolization and uses preechinulin for effective regiospecific prenylations. Preechinulin is prenylated by criF at C5 or C7. C7-prenylation leads to accumulation of tardioxopiperazine B without further modification by criF. In contrast, the C5-prenylated tardioxopiperazine A can be prenylated again by criF, predominantly at C7 to form echinulin or less frequently at C4 to give variecolorin L. CriF also accepts neoechilunin A to produce varlecolorin G (prenylation at C5) or isoechinulin A (prenylation at C7). CriF further converts isoechinulin A into dehydroechinulin. Moreover, a yet unidentified enzyme can also convert neoechilunin A into neoechilunin B by introducing a double bond between positions C14 and C17 and thus provides a further substrate to criF for C5 and C7 prenylation (By similarity).
  Evidence for the pathway: experimental (PMID:35843946)
Member: Cytochrome P450 monooxygenase criE, gene criE, UniProt A0A1E3B0R7, EC 1.-.-.-
  preechinulin + reduced [NADPH--hemoprotein reductase] + O2 => neoechinulin A + oxidized [NADPH--hemoprotein reductase] + 2 H2O + H(+) [RHEA:73771]
  Cofactors: heme
  Location: Membrane; Single-pass membrane protein
  Function: Cytochrome P450 monooxygenase; part of the gene cluster that mediates the biosynthesis of echinulin family alkaloid (PubMed:35843946). The pathway begins with the biosynthesis of the cyclic dipeptide cyclo-L-Trp-L-Ala (cyclo-TA) by the NRPS criC via condensation of L-alanine and L-tryptophan (PubMed:35843946). The prenyltransferase criA then catalyzes the first prenylation step, a reverse prenylation reaction at C2, to yield preechinulin (By similarity). Preechinulin is the substrate of the cytochrome P450 monooxygenase criE that catalyzes the formation of the double bond between C10 and C11 to produce neoechulin A (By similarity). The unique prenyltransferase criF functions as a competitive enzyme with criE for preechinulin metabolization and uses preechinulin for effective regiospecific prenylations. Preechinulin is prenylated by criF at C5 or C7. C7-prenylation leads to accumulation of tardioxopiperazine B without further modification by criF. In contrast, the C5-prenylated tardioxopiperazine A can be prenylated again by criF, predominantly at C7 to form echinulin or less frequently at C4 to give variecolorin L. CriF also accepts neoechilunin A to produce varlecolorin G (prenylation at C5) or isoechinulin A (prenylation at C7). CriF further converts isoechinulin A into dehydroechinulin. Moreover, a yet unidentified enzyme can also convert neoechilunin A into neoechilunin B by introducing a double bond between positions C14 and C17 and thus provides a further substrate to criF for C5 and C7 prenylation (By similarity).
  Evidence for the pathway: by similarity
Member: Prenyltransferase criF, gene criF, UniProt A0A1E3B0S1, EC 2.5.1.-
  preechinulin + dimethylallyl diphosphate => tardioxopiperazine B + diphosphate [RHEA:73775]
  preechinulin + dimethylallyl diphosphate => tardioxopiperazine A + diphosphate [RHEA:73779]
  tardioxopiperazine A + dimethylallyl diphosphate => echinulin + diphosphate [RHEA:73783]
  tardioxopiperazine A + dimethylallyl diphosphate => variecolorin L + diphosphate [RHEA:73787]
  neoechinulin A + dimethylallyl diphosphate => variecolorin G + diphosphate [RHEA:73791]
  neoechinulin A + dimethylallyl diphosphate => isoechinulin A + diphosphate [RHEA:73795]
  isoechinulin A + dimethylallyl diphosphate => dehydroechinulin + diphosphate [RHEA:73799]
  neoechinulin B + dimethylallyl diphosphate => isoechinulin B + diphosphate [RHEA:73803]
  Function: Prenyltransferase; part of the gene cluster that mediates the biosynthesis of echinulin family alkaloid (PubMed:35843946). The pathway begins with the biosynthesis of the cyclic dipeptide cyclo-L-Trp-L-Ala (cyclo-TA) by the NRPS criC via condensation of L-alanine and L-tryptophan (PubMed:35843946). The prenyltransferase criA then catalyzes the first prenylation step, a reverse prenylation reaction at C2, to yield preechinulin (By similarity). Preechinulin is the substrate of the cytochrome P450 monooxygenase criE that catalyzes the formation of the double bond between C10 and C11 to produce neoechulin A (By similarity). The unique prenyltransferase criF functions as a competitive enzyme with criE for preechinulin metabolization and uses preechinulin for effective regiospecific prenylations. Preechinulin is prenylated by criF at C5 or C7. C7-prenylation leads to accumulation of tardioxopiperazine B without further modification by criF. In contrast, the C5-prenylated tardioxopiperazine A can be prenylated again by criF, predominantly at C7 to form echinulin or less frequently at C4 to give variecolorin L. CriF also accepts neoechilunin A to produce varlecolorin G (prenylation at C5) or isoechinulin A (prenylation at C7). CriF further converts isoechinulin A into dehydroechinulin. Moreover, a yet unidentified enzyme can also convert neoechilunin A into neoechilunin B by introducing a double bond between positions C14 and C17 and thus provides a further substrate to criF for C5 and C7 prenylation (By similarity).
  Evidence for the pathway: by similarity
